Peptidyl-diphthamide biosynthesis: steps and enzymes across species

Class: Protein modification. Curated in 99 organisms.

Members:
- Diphthine synthase (EC 2.1.1.98), 51 proteins: 2-[(3S)-amino-3-carboxypropyl]-L-histidyl-[translation elongation factor 2] + 3 S-adenosyl-L-methionine = diphthine-[translation elongation factor 2] + 3 S-adenosyl-L-homocysteine + 3 H(+)
- NADH-cytochrome b5 reductase 1 (EC 1.6.2.2), 30 proteins: 2 Fe(III)-[cytochrome b5] + NADH = 2 Fe(II)-[cytochrome b5] + NAD(+) + H(+); 2 Fe(3+)-[Dph3] + NADH = 2 Fe(2+)-[Dph3] + NAD(+) + H(+)
- 2-(3-amino-3-carboxypropyl)histidine synthase subunit 1 (EC 2.5.1.108), 27 proteins: L-histidyl-[translation elongation factor 2] + S-adenosyl-L-methionine = 2-[(3S)-amino-3-carboxypropyl]-L-histidyl-[translation elongation factor 2] + S-methyl-5'-thioadenosine + H(+)
- 2-(3-amino-3-carboxypropyl)histidine synthase subunit 2, 25 proteins
- Diphthamide biosynthesis protein 3, 23 proteins: [3Fe-4S](1+)-[protein] + Fe(2+)-[Dph3] = [3Fe-4S](0)-[protein] + Fe(3+)-[Dph3]; 2 [3Fe-4S](0)-[protein] + 2 Fe(2+)-[Dph3] + NADH = 2 [4Fe-4S](1+)-[protein] + 2 [Dph3] + NAD(+) + H(+)
- Diphthine methyl ester synthase (EC 2.1.1.314), 15 proteins: 2-[(3S)-amino-3-carboxypropyl]-L-histidyl-[translation elongation factor 2] + 4 S-adenosyl-L-methionine = diphthine methyl ester-[translation elongation factor 2] + 4 S-adenosyl-L-homocysteine + 3 H(+)
- Diphthamide biosynthesis protein 4, 11 proteins
- Diphthine--ammonia ligase (EC 6.3.1.14), 7 proteins: diphthine-[translation elongation factor 2] + NH4(+) + ATP = diphthamide-[translation elongation factor 2] + AMP + diphosphate + H(+)
- Diphthine methyltransferase (EC 3.1.1.97), 4 proteins: diphthine methyl ester-[translation elongation factor 2] + H2O = diphthine-[translation elongation factor 2] + methanol + H(+)
- DnaJ homolog subfamily C member 24, 3 proteins
- 2-(3-amino-3-carboxypropyl)histidine synthase (EC 2.5.1.108), 2 proteins: L-histidyl-[translation elongation factor 2] + S-adenosyl-L-methionine = 2-[(3S)-amino-3-carboxypropyl]-L-histidyl-[translation elongation factor 2] + S-methyl-5'-thioadenosine + H(+)
- 2-(3-amino-3-carboxypropyl)histidine synthase subunit 2-2, 1 protein
- Diphthine methyl ester synthase 2 (EC 2.1.1.314), 1 protein: 2-[(3S)-amino-3-carboxypropyl]-L-histidyl-[translation elongation factor 2] + 4 S-adenosyl-L-methionine = diphthine methyl ester-[translation elongation factor 2] + 4 S-adenosyl-L-homocysteine + 3 H(+)
- 2-(3-amino-3-carboxypropyl)histidine synthase subunit 2-1, 1 protein
- Diphthine methyl ester synthase 1 (EC 2.1.1.314), 1 protein: 2-[(3S)-amino-3-carboxypropyl]-L-histidyl-[translation elongation factor 2] + 4 S-adenosyl-L-methionine = diphthine methyl ester-[translation elongation factor 2] + 4 S-adenosyl-L-homocysteine + 3 H(+)
- Diphthine methyltransferase homolog (EC 3.1.1.97), 1 protein: diphthine methyl ester-[translation elongation factor 2] + H2O = diphthine-[translation elongation factor 2] + methanol + H(+)
- Probable diphthine methyl ester synthase (EC 2.1.1.314), 1 protein: 2-[(3S)-amino-3-carboxypropyl]-L-histidyl-[translation elongation factor 2] + 4 S-adenosyl-L-methionine = diphthine methyl ester-[translation elongation factor 2] + 4 S-adenosyl-L-homocysteine + 3 H(+)
